Pathway: CTP biosynthesis via de novo pathway
Organism: Dinoroseobacter shibae (strain DSM 16493 / NCIMB 14021 / DFL 12)

Class: Pyrimidine metabolism

Sub-pathway: CTP from UDP
Step 2 of 2: CTP synthase, gene pyrG (Dshi_2744), UniProt A8LIN6, EC 6.3.4.2
  UTP + L-glutamine + ATP + H2O = CTP + L-glutamate + ADP + phosphate + 2 H(+) [RHEA:26426]
  L-glutamine + H2O = L-glutamate + NH4(+) [RHEA:15889]
  UTP + NH4(+) + ATP = CTP + ADP + phosphate + 2 H(+) [RHEA:16597]
  Regulation: Allosterically activated by GTP, when glutamine is the substrate; GTP has no effect on the reaction when ammonia is the substrate. The allosteric effector GTP functions by stabilizing the protein conformation that binds the tetrahedral intermediate(s) formed during glutamine hydrolysis. Inhibited by the product CTP, via allosteric rather than competitive inhibition.
  Function: Catalyzes the ATP-dependent amination of UTP to CTP with either L-glutamine or ammonia as the source of nitrogen. Regulates intracellular CTP levels through interactions with the four ribonucleotide triphosphates.
  Evidence for the pathway: by sequence model
